KHSRP: pathway-derived functional interactions
Reactome functional interaction network. Organism: Homo sapiens.

- KHSRP inhibits (-) and is acted on by [activation, inhibition] ATF4.
- KHSRP is acted on by [catalysis] AKT1, MAPK11, MAPK14.
- KHSRP is acted on by [expression control] EP300, FOS, IRF3, NFYA, NFYB, PBX3, SP1, SP2, ZNF263.
- KHSRP is functionally linked, without direction, to [same complex, shared input] DCP2, DIS3, EXOSC1, EXOSC2, EXOSC3, EXOSC4, EXOSC5, EXOSC6, EXOSC7, EXOSC8, EXOSC9, PARN, YWHAZ.